Transcription factor: MLL2 (lysine methyltransferase 2D)
Species: Homo sapiens
Database: TRRUST v2
Content: regulatory links found by sentence-based text mining and checked by hand

Targets, direction not stated (1):
- HOXC6 (homeobox C6): PMID 21683083
